Dennd1a (MGI:MGI:2442794)
Organism: Mus musculus
Type: Gene Ontology causal activity model

Annotated activities:
- Dennd1a has SH3 domain binding; input Itsn1 [physical interaction: PMID 17182770]
- Dennd1a has SH3 domain binding; input Sh3gl2 [physical interaction: PMID 17182770]
- Dennd1a acts causally upstream of or within synaptic vesicle endocytosis (occurs in neuron; occurs in hippocampus) [direct assay: PMID 17182770]
- Dennd1a has protein binding; input Ap2a2; occurs in brain [physical interaction: PMID 17182770]
Other statements:
- Dennd1a (located in clathrin-coated vesicle membrane) [direct assay: PMID 17182770]
- Dennd1a (located in clathrin-coated vesicle) [direct assay: PMID 17182770]
- Dennd1a (located in dendrite (part of neuron; part of hippocampus)) [direct assay: PMID 17182770]
- Dennd1a (located in neuronal cell body (part of neuron; part of hippocampus)) [direct assay: PMID 17182770]
- Dennd1a (located in synapse (part of neuron; part of hippocampus)) [direct assay: PMID 17182770]